rubber biosynthesis

Organism: Arabidopsis thaliana
Source: AraCyc PMN 17

Identifier: PWY-5815
Pathway class: Polyterpenoid Biosynthesis
Linked pathways: (2E,6E)-farnesyl pyrophosphate -> trans, trans-farnesyl pyrophosphate biosynthesis
References: PMID 17545224, 22504822, 15010614, 14622254, 25017153, 27790974, 30858856, 30755179

Summary:
Supporting evidence for this pathway in Arabidopsis thaliana col: This pathway is on the list of Accept-If-Predicted Pathways (AIPP) generated for the COMET project, which includes pathways that are present widely throughout the plant kingdom. The AIPP list contains pathways that are automatically accepted if they are predicted for any plant species database. However, AIPP pathways are not automatically imported into databases if they are not predicted by the Pathologic program. Summary from MetaCyc: Natural rubber is an important raw material in an enormous number of products. The backbone of natural rubber comprises a (cis)-1,4-polyisoprene with two or three trans-isoprene units at the ω-terminus, formed by the sequential condensation of isopentenyl pyrophosphate (isopentenyl pyrophosphate, IPP) units in cis configuration onto a short all-trans prenyl diphosphate. It is very similar in structure to dolichols, but the chain length is much longer (C>1500). Natural rubber is produced from latex - a material that makes up the cytoplasmic content of the latecifers or latex vessels of Hevea brasiliensis (the Brazilian rubber tree) [PMID 17545224]. Although over 2000 plant species capable of producing rubber have been identified, only a few synthesize the high molecular weight rubber that is required for the production of high quality rubber products, and natural rubber is currently produced commercially only from Hevea brasiliensis. Potential alternative sources are the Russian rubber-producing dandelion (Taraxacum kok-saghyz), which was cultivated in the former Soviet Union during World War II to satisfy the demand for natural rubber [PMID 22504822], and guayule (Parthenium argentatum), a xerophytic perennial shrub that produces high quality natural rubber and is endemic to the Chihuahuan desert [PMID 29116401, 33513965]. Rubber biosynthesis is carried out by EC 2.5.1.20. The enzyme is localized at the surface of cytosolic vesicles known as rubber particles, and biosynthesis is initiated through the binding of an allylic pyrophosphate primer, such as (2E,6E)-farnesyl pyrophosphate [PMID 14622254, 18799172]. The source of IPP are the isoprenoid pathways (see mevalonate pathway I (eukaryotes and bacteria) and methylerythritol phosphate pathway I). Although conventionally the cytoplasmic mevalonate pathway was considered to be the source of IPP for the biosynthesis of rubber, some studies suggest that the plastidic methylerythritol phosphate pathway may provide an alternative means of generating IPP for rubber synthesis [PMID 15010614]. In 2003 two cDNAs encoding cis-prenyltransferases, sharing 88% of the predicted amino acid sequence of their products, were isolated from Hevea brasiliensis and named G-54973 and G-54976 [PMID 14622254]. Expression of G-54973 is restricted to the latex, while that of G-54976 has been observed in various tissues [PMID 25017153]. Upon addition of fresh rubber particles from Hevea brasiliensis, purified recombinant G-54976 was shown to catalyze isopentenyl pyrophosphate incorporation and form a rubber polymer of 3,00015,000 isoprene units [PMID 14622254]. The activity of G-54973 was demonstrated only in 2016, when it was discovered that activity requires formation of a complex with two other proteins - a rubber elongation factor (G-54974), and the HRT1-REF bridging protein (G-54975). G-54975 appears to act as a bridge, bringing the other two components together. Activity of the complex was demonstrated by using a cell-free translation-coupled system with detergent-washed rubber particles. This system enabled de novo synthesis of natural rubber in vitro, providing the first direct evidence that G-54973 participates in rubber biosynthesis [PMID 27790974]. Rubber biosynthesis by Parthenium argentatum (guayule) The desire to reduce the environmental cost of rubber production, the need for pesticides for growing clonal Hevea brasiliensis plantations in non-native environments, and increasing labor costs for Hevea rubber production motivate efforts to use alternative crops for rubber production. Guayule has major advantages over Hevea since it can be cultivated broadly across temperate and arid climates and it produces high molecular weight natural rubber suitable for use in the manufacture of tires. In addition, harvesting of biomass and rubber extraction are easily mechanized. The one significant disadvantage of guayule is the fact that rubber is produced only under cold temperature in the winter months. Four guayule genes - three cis-prenyltransferases (CPs) and one CPT-binding protein that can form complexes with any of the CPTs, have been identified in guayule, and one of the CPTs was shown to be predominantly expressed in stem and induced by cold-stress, suggesting involvement in rubber biosynthesis [PMID 30858856]. Transcriptome analysis of rubber biosynthesis in guayule has identified several new enzymes potentially involved in the biosynthesis of rubber as well as transcription factors specifically expressed in rubber-producing tissues [PMID 30755179]. However, as of 2022 the pathway for rubber biosynthesis in guayule is not fully understood.

Reactions in order:
1. (2E,6E)-farnesyl pyrophosphate + isopentenyl pyrophosphate => 2-cis,6-trans,10-trans-geranylgeranyl pyrophosphate + pyrophosphate (EC 2.5.1; RXN0-5180)
   enzyme: enzyme, encoded by AT1G11755
2. isopentenyl pyrophosphate + rubber => rubber + pyrophosphate (EC 2.5.1.20; RXN-9137)
   enzyme: rubber cis-polyprenylcistransferase, encoded by AT1G11755

Genes (1): LEW1
